Left side:
- 3-methylimidazol-4-one-5-propanoate [3-(1-methyl-5-oxo-4,5-dihydro-1H-imidazol-4-yl)propanoate(1−)]: CHEBI:233517; formula C7H9N2O3, charge -1; SMILES CN1C=NC(CCC(=O)[O-])C1=O
- H2O [water]: CHEBI:15377; formula H2O, charge 0; SMILES O
Right side:
- N-(N-methyl)formimidoyl-L-glutamate [N-(N-methyl)formimidoyl-L-glutamate(1−)]: CHEBI:233518; formula C7H11N2O4, charge -1; SMILES C/[NH+]=C/N[C@@H](CCC(=O)[O-])C(=O)[O-]
Reaction SMILES (left to right): CN1C=NC(CCC(=O)[O-])C1=O.[H]O[H]>>[H]/C(N[C@@H](CCC(=O)[O-])C(=O)[O-])=[NH+]\C
Status: approved, chemically balanced.

Enzymes curated in Swiss-Prot (1 proteins, 1 organisms):
- Siminovitchia terrae (Bacillus terrae): D5F11_003080, Ntau-methylimidazolonepropionase (A0A429XCI2; physiological direction left-to-right; experimental; PMID:35758414)

Literature: PMID:35758414

These participants make up RHEA:84027: 3-methylimidazol-4-one-5-propanoate + H2O = N-(N-methyl)formimidoyl-L-glutamate
Comment: This reaction can occur sponatenously, or be catalyzed by Nτ-methylimidazolonepropionase.
